mitochondrial fatty acid beta-oxidation of unsaturated fatty acids

Organism: Homo sapiens
Source: Reactome R-HSA-77288; GO: fatty acid beta-oxidation (GO:0006635)

The complete beta-oxidation spiral produces and consumes intermediates with a trans configuration. Mitochondrial beta-oxidation of unsaturated fatty acids leads to intermediates not compatible with the four enzymatic steps responsible for the beta-oxidation of saturated fatty acids. Unsaturated fatty acids that have bonds in the cis configuration require three separate enzymatic steps to prepare these molecules for the beta-oxidation pathway. The further processing of these intermediates requires additional enzymes, depending on the position of the double bonds in the original fatty acids. Described here is the beta-oxidation of linoleoyl-CoA.
Evidence (PubMed): 12397064

Part of: Mitochondrial Fatty Acid Beta-Oxidation

Steps in order:

1. Removal of six carbons from Linoleoyl-CoA to form cis,cis-3,6- Dodecadienoyl-CoA
Inputs: 3 NAD + 3 H2O + LIN-CoA + 3 CoA + 3 FAD
Outputs: 3 NADH + 3 Ac-CoA + (3Z,6Z)-dodecadienoyl-CoA + 3 FADH2 + 3 H+
Takes place in: mitochondrial matrix
Positive regulators: ACADL tetramer | Trifunctional Protein
Three cycles of beta oxidation, each mediated by the activities of trifunctional protein and ACADL tetramer, convert linoleoyl-CoA to cis,cis-3,6-dodecadienoyl-CoA plus three molecules each of CoA-SH, FADH2, and NADH + H+.
Where:
  LIN-CoA = linoleoyl-CoA(4-)
  CoA = coenzyme A(4-)
  Ac-CoA = acetyl-CoA(4-)
  ACADL tetramer = complex of 4 ACADL
  Trifunctional Protein = complex of 2 HADHA, 2 HADHB
Next: step 2
Leads on, in another pathway, to: NADH enters the respiratory chain at Complex I (in Respiratory electron transport)

2. Isomerization of cis,cis-3,6-Dodecadienoyl-CoA to form trans,cis-Lauro-2,6-dienoyl-CoA
Inputs: (3Z,6Z)-dodecadienoyl-CoA
Outputs: trans,cis-Lauro-2,6-dienoyl-CoA
Takes place in: mitochondrial matrix
Catalysed by: DCI dimer, delta(3)-delta(2)-enoyl-CoA isomerase activity (EC 5.3.3.8)
At the beginning of this reaction, 1 molecule of 'cis,cis-3,6-Dodecadienoyl-CoA' is present. At the end of this reaction, 1 molecule of 'trans,cis-Lauro-2,6-dienoyl-CoA ' is present.
This reaction takes place in the 'mitochondrial matrix' and is mediated by the 'dodecenoyl-CoA delta-isomerase activity' of '3,2-trans-enoyl-CoA isomerase Homodimer'.
Where:
  trans,cis-Lauro-2,6-dienoyl-CoA = (2-trans,6-cis)-dodeca-2,6-dienoyl-CoA
  DCI dimer = complex of 2 ECI1
Next: step 3

3. Removal of 2 Carbon atoms from trans,cis-Lauro-2,6-dienoyl-CoA to form 4-cis-decenoyl-CoA
Inputs: NAD + H2O + CoA + FAD + trans,cis-Lauro-2,6-dienoyl-CoA
Outputs: NADH + Ac-CoA + FADH2 + 4-cis-decenoyl-CoA + H+
Takes place in: mitochondrial matrix
Positive regulators: Trifunctional Protein | ACADL tetramer
One cycle of beta oxidation, each mediated by the activities of trifunctional protein and ACADL tetramer, converts trans,cis-lauro-2,6-dienoyl-CoA to 4-cis-decenoyl-CoA plus molecules of CoA-SH, FADH2, and NADH + H+.
Where:
  4-cis-decenoyl-CoA = cis-dec-4-enoyl-CoA
Next: step 4
Leads on, in another pathway, to: NADH enters the respiratory chain at Complex I (in Respiratory electron transport)

4. dehydrogenation of 4-cis-decenoyl-CoA to form 2-trans-4-cis-decadienoyl-CoA
Inputs: FAD + 4-cis-decenoyl-CoA
Outputs: (2E,4Z)-deca-2,4-dienoyl-CoA + FADH2
Takes place in: mitochondrial matrix
Catalysed by: ACADM tetramer, acyl-CoA dehydrogenase activity (EC 1.3.99.3)
4-cis-decenoyl-CoA transits through the first step of the saturated beta-oxidation spiral to yield 2-trans-4-cis-decadienoyl-CoA.
Where:
  ACADM tetramer = complex of 4 ACADM
Next: step 5

5. Reduction of 2-trans-4-cis-decadienoyl-CoA to form 3-trans-decenoyl-CoA
Inputs: (2E,4Z)-deca-2,4-dienoyl-CoA + NADH + H+
Outputs: NAD + 3-trans-decenoyl-CoA
Takes place in: mitochondrial matrix
Catalysed by: DECR1 tetramer, oxidoreductase activity, acting on NAD(P)H (EC 1.6)
The second of the two accessory enzymes, 2,4-dienoyl-CoA reductase catalyses an oxidation-reduction (redox) reaction to yield 3-trans-decenoyl-CoA.
Where:
  3-trans-decenoyl-CoA = trans-dec-3-enoyl-CoA(4-)
  DECR1 tetramer = complex of 4 DECR1
Next: step 6

6. 3E)-decenoyl-CoA => (2E)-decenoyl-CoA
Inputs: 3-trans-decenoyl-CoA
Outputs: tdec2-CoA
Takes place in: mitochondrial matrix
Catalysed by: DCI dimer, intramolecular oxidoreductase activity (EC 5.3)
Once the second of the two double bonds has been reached 3,2-trans-enoyl-CoA isomerase, changes the spatial conformation of the second double bond from cis to trans. This step yields trans-dec-2-enoyl-CoA, which then enters the saturated beta-oxidation pathway.
Where:
  tdec2-CoA = trans-dec-2-enoyl-CoA(4-)
Leads on, in another pathway, to: MECR dimer reduces tdec2-CoA to DEC-CoA (in Beta oxidation of decanoyl-CoA to octanoyl-CoA-CoA); (2E)-decenoyl-CoA + H2O => (3S)-hydroxydecanoyl-CoA (in Beta oxidation of decanoyl-CoA to octanoyl-CoA-CoA)

Members (6): ACADL, ACADM, DECR1, ECI1, HADHA, HADHB